Pathway: UMP biosynthesis via de novo pathway
Organism: Pseudomonas putida (strain ATCC 47054 / DSM 6125 / CFBP 8728 / NCIMB 11950 / KT2440)

Class: Pyrimidine metabolism

Sub-pathway: (S)-dihydroorotate from bicarbonate
Step 1 of 3: Carbamoyl phosphate synthase small chain, gene carA (PP_4724), UniProt Q88DU5, EC 6.3.5.5
  hydrogencarbonate + L-glutamine + 2 ATP + H2O = carbamoyl phosphate + L-glutamate + 2 ADP + phosphate + 2 H(+) [RHEA:18633]
  L-glutamine + H2O = L-glutamate + NH4(+) [RHEA:15889]
  Function: Small subunit of the glutamine-dependent carbamoyl phosphate synthetase (CPSase). CPSase catalyzes the formation of carbamoyl phosphate from the ammonia moiety of glutamine, carbonate, and phosphate donated by ATP, constituting the first step of 2 biosynthetic pathways, one leading to arginine and/or urea and the other to pyrimidine nucleotides. The small subunit (glutamine amidotransferase) binds and cleaves glutamine to supply the large subunit with the substrate ammonia.
  Evidence for the pathway: by sequence model
Step 1 of 3: Carbamoyl phosphate synthase large chain, gene carB (PP_4723), UniProt Q88DU6, EC 6.3.4.16, 6.3.5.5
  hydrogencarbonate + L-glutamine + 2 ATP + H2O = carbamoyl phosphate + L-glutamate + 2 ADP + phosphate + 2 H(+) [RHEA:18633]
  hydrogencarbonate + NH4(+) + 2 ATP = carbamoyl phosphate + 2 ADP + phosphate + 2 H(+) [RHEA:18029]
  Cofactors: Mg(2+), Mn(2+)
  Evidence for the pathway: by sequence model
Step 2 of 3: Aspartate carbamoyltransferase catalytic subunit, gene pyrB (PP_4998), UniProt Q88D30, EC 2.1.3.2
  carbamoyl phosphate + L-aspartate = N-carbamoyl-L-aspartate + phosphate + H(+) [RHEA:20013]
  Function: Catalyzes the condensation of carbamoyl phosphate and aspartate to form carbamoyl aspartate and inorganic phosphate, the committed step in the de novo pyrimidine nucleotide biosynthesis pathway.
  Evidence for the pathway: by sequence model
Step 3 of 3: Dihydroorotase, gene pyrC (PP_1086), UniProt Q88NW7, EC 3.5.2.3
  (S)-dihydroorotate + H2O = N-carbamoyl-L-aspartate + H(+) [RHEA:24296]
  Cofactors: Zn(2+)
  Function: Catalyzes the reversible cyclization of carbamoyl aspartate to dihydroorotate.
  Evidence for the pathway: by sequence model

Sub-pathway: orotate from (S)-dihydroorotate (quinone route)
Step 1 of 1: Dihydroorotate dehydrogenase (quinone), gene pyrD (PP_2095), UniProt Q88L40, EC 1.3.5.2
  (S)-dihydroorotate + a quinone = orotate + a quinol [RHEA:30187]
  Cofactors: FMN
  Location: Cell membrane; Peripheral membrane protein
  Evidence for the pathway: by sequence model

Sub-pathway: UMP from orotate
Step 1 of 2: Orotate phosphoribosyltransferase, gene pyrE (PP_5291), UniProt Q88C92, EC 2.4.2.10
  orotidine 5'-phosphate + diphosphate = orotate + 5-phospho-alpha-D-ribose 1-diphosphate [RHEA:10380]
  Cofactors: Mg(2+)
  Evidence for the pathway: by sequence model
Step 2 of 2: Orotidine 5'-phosphate decarboxylase, gene pyrF (PP_1815), UniProt Q88LW2, EC 4.1.1.23
  orotidine 5'-phosphate + H(+) = UMP + CO2 [RHEA:11596]
  Function: Catalyzes the decarboxylation of orotidine 5'-monophosphate (OMP) to uridine 5'-monophosphate (UMP).
  Evidence for the pathway: by sequence model
